Curated chemical-gene interactions, Comparative Toxicogenomics Database (part 3 of 4)
Organism: Mus musculus

- [Benzo(a)pyrene co-treated with benz(a)anthracene co-treated with the compound co-treated with chrysene] results in decreased expression of KLRA4 mRNA (PMID 27858113)
- [Benzo(a)pyrene co-treated with benz(a)anthracene co-treated with the compound co-treated with chrysene] results in decreased expression of KLRA8 mRNA (PMID 27858113)
- [Benzo(a)pyrene co-treated with benz(a)anthracene co-treated with the compound co-treated with chrysene] results in decreased expression of KMT2D mRNA (PMID 27858113)
- [Benzo(a)pyrene co-treated with benz(a)anthracene co-treated with the compound co-treated with chrysene] results in decreased expression of KMT5B mRNA (PMID 27858113)
- [Benzo(a)pyrene co-treated with benz(a)anthracene co-treated with the compound co-treated with chrysene] results in increased expression of KRT15 mRNA (PMID 27858113)
- [Benzo(a)pyrene co-treated with benz(a)anthracene co-treated with the compound co-treated with chrysene] results in decreased expression of KRTAP19-4 mRNA (PMID 27858113)
- [Benzo(a)pyrene co-treated with benz(a)anthracene co-treated with the compound co-treated with chrysene] results in increased expression of LAMA1 mRNA (PMID 27858113)
- [Benzo(a)pyrene co-treated with benz(a)anthracene co-treated with the compound co-treated with chrysene] results in decreased expression of LASP1 mRNA (PMID 27858113)
- [Benzo(a)pyrene co-treated with benz(a)anthracene co-treated with the compound co-treated with chrysene] results in decreased expression of LCORL mRNA (PMID 27858113)
- [Benzo(a)pyrene co-treated with benz(a)anthracene co-treated with the compound co-treated with chrysene] results in increased expression of LEFTY1 mRNA (PMID 27858113)
- [Benzo(a)pyrene co-treated with benz(a)anthracene co-treated with the compound co-treated with chrysene] results in increased expression of LEPR mRNA (PMID 27858113)
- [Benzo(a)pyrene co-treated with benz(a)anthracene co-treated with the compound co-treated with chrysene] results in decreased expression of LHFPL3 mRNA (PMID 27858113)
- [Benzo(a)pyrene co-treated with benz(a)anthracene co-treated with the compound co-treated with chrysene] results in increased expression of LPIN1 mRNA (PMID 27858113)
- [Benzo(a)pyrene co-treated with benz(a)anthracene co-treated with the compound co-treated with chrysene] results in increased expression of LRRC75B mRNA (PMID 27858113)
- [Benzo(a)pyrene co-treated with benz(a)anthracene co-treated with the compound co-treated with chrysene] results in decreased expression of LRRK1 mRNA (PMID 27858113)
- [Benzo(a)pyrene co-treated with benz(a)anthracene co-treated with the compound co-treated with chrysene] results in increased expression of LRTM2 mRNA (PMID 27858113)
- [Benzo(a)pyrene co-treated with benz(a)anthracene co-treated with the compound co-treated with chrysene] results in increased expression of LST1 mRNA (PMID 27858113)
- [Benzo(a)pyrene co-treated with benz(a)anthracene co-treated with the compound co-treated with chrysene] results in increased expression of LTC4S mRNA (PMID 27858113)
- [Benzo(a)pyrene co-treated with benz(a)anthracene co-treated with the compound co-treated with chrysene] results in decreased expression of LUM mRNA (PMID 27858113)
- [Benzo(a)pyrene co-treated with benz(a)anthracene co-treated with the compound co-treated with chrysene] results in increased expression of LY6A mRNA (PMID 27858113)
- [Benzo(a)pyrene co-treated with benz(a)anthracene co-treated with the compound co-treated with chrysene] results in increased expression of LY6G mRNA (PMID 27858113)
- [Benzo(a)pyrene co-treated with benz(a)anthracene co-treated with the compound co-treated with chrysene] results in increased expression of LYVE1 mRNA (PMID 27858113)
- [Benzo(a)pyrene co-treated with benz(a)anthracene co-treated with the compound co-treated with chrysene] results in decreased expression of LZTS3 mRNA (PMID 27858113)
- [Benzo(a)pyrene co-treated with benz(a)anthracene co-treated with the compound co-treated with chrysene] results in decreased expression of MAGI3 mRNA (PMID 27858113)
- [Benzo(a)pyrene co-treated with benz(a)anthracene co-treated with the compound co-treated with chrysene] results in decreased expression of MAGT1 mRNA (PMID 27858113)
- [Benzo(a)pyrene co-treated with benz(a)anthracene co-treated with the compound co-treated with chrysene] results in increased expression of MAOA mRNA (PMID 27858113)
- [Benzo(a)pyrene co-treated with benz(a)anthracene co-treated with the compound co-treated with chrysene] results in increased expression of MAP4K4 mRNA (PMID 27858113)
- [Benzo(a)pyrene co-treated with benz(a)anthracene co-treated with the compound co-treated with chrysene] results in increased expression of MARCO mRNA (PMID 27858113)
- [Benzo(a)pyrene co-treated with benz(a)anthracene co-treated with the compound co-treated with chrysene] results in decreased expression of MARVELD3 mRNA (PMID 27858113)
- [Benzo(a)pyrene co-treated with benz(a)anthracene co-treated with the compound co-treated with chrysene] results in increased expression of MAT1A mRNA (PMID 27858113)
- [Benzo(a)pyrene co-treated with benz(a)anthracene co-treated with the compound co-treated with chrysene] results in increased expression of MBOAT2 mRNA (PMID 27858113)
- [Benzo(a)pyrene co-treated with benz(a)anthracene co-treated with the compound co-treated with chrysene] results in increased expression of MCAM mRNA (PMID 27858113)
- [Benzo(a)pyrene co-treated with benz(a)anthracene co-treated with the compound co-treated with chrysene] results in increased expression of MDM2 mRNA (PMID 27858113)
- [Benzo(a)pyrene co-treated with benz(a)anthracene co-treated with the compound co-treated with chrysene] results in decreased expression of MDM4 mRNA (PMID 27858113)
- [Benzo(a)pyrene co-treated with benz(a)anthracene co-treated with the compound co-treated with chrysene] results in decreased expression of MDN1 mRNA (PMID 27858113)
- [Benzo(a)pyrene co-treated with benz(a)anthracene co-treated with the compound co-treated with chrysene] results in decreased expression of MFAP1B mRNA (PMID 27858113)
- [Benzo(a)pyrene co-treated with benz(a)anthracene co-treated with the compound co-treated with chrysene] results in decreased expression of MFAP2 mRNA (PMID 27858113)
- [Benzo(a)pyrene co-treated with benz(a)anthracene co-treated with the compound co-treated with chrysene] results in increased expression of MFAP4 mRNA (PMID 27858113)
- [Benzo(a)pyrene co-treated with benz(a)anthracene co-treated with the compound co-treated with chrysene] results in decreased expression of MGAT2 mRNA (PMID 27858113)
- [Benzo(a)pyrene co-treated with benz(a)anthracene co-treated with the compound co-treated with chrysene] results in decreased expression of MGLL mRNA (PMID 27858113)
- [Benzo(a)pyrene co-treated with benz(a)anthracene co-treated with the compound co-treated with chrysene] results in increased expression of MGMT mRNA (PMID 27858113)
- [Benzo(a)pyrene co-treated with benz(a)anthracene co-treated with the compound co-treated with chrysene] results in decreased expression of MIDEAS mRNA (PMID 27858113)
- [benz(a)anthracene co-treated with the compound co-treated with Benzo(a)pyrene co-treated with chrysene] results in increased expression of MKI67 protein (PMID 38237855)
- [Benzo(a)pyrene co-treated with benz(a)anthracene co-treated with the compound co-treated with chrysene] results in increased expression of MKI67 mRNA (PMID 27858113)
- [Benzo(a)pyrene co-treated with benz(a)anthracene co-treated with the compound co-treated with chrysene] results in decreased expression of MMP14 mRNA (PMID 27858113)
- [Benzo(a)pyrene co-treated with benz(a)anthracene co-treated with the compound co-treated with chrysene] results in increased expression of MMP8 mRNA (PMID 27858113)
- [Benzo(a)pyrene co-treated with benz(a)anthracene co-treated with the compound co-treated with chrysene] results in increased expression of MMRN2 mRNA (PMID 27858113)
- [Benzo(a)pyrene co-treated with benz(a)anthracene co-treated with the compound co-treated with chrysene] results in decreased expression of MPEG1 mRNA (PMID 27858113)
- [Benzo(a)pyrene co-treated with benz(a)anthracene co-treated with the compound co-treated with chrysene] results in increased expression of MS4A1 mRNA (PMID 27858113)
- [Benzo(a)pyrene co-treated with benz(a)anthracene co-treated with the compound co-treated with chrysene] results in increased expression of MS4A4C mRNA (PMID 27858113)
- [Benzo(a)pyrene co-treated with benz(a)anthracene co-treated with the compound co-treated with chrysene] results in decreased expression of MSLN mRNA (PMID 27858113)
- [Benzo(a)pyrene co-treated with benz(a)anthracene co-treated with the compound co-treated with chrysene] results in increased expression of MSR1 mRNA (PMID 27858113)
- [Benzo(a)pyrene co-treated with benz(a)anthracene co-treated with the compound co-treated with chrysene] results in increased expression of MTHFD1L mRNA (PMID 27858113)
- [Benzo(a)pyrene co-treated with benz(a)anthracene co-treated with the compound co-treated with chrysene] results in increased expression of MTMR10 mRNA (PMID 27858113)
- [Benzo(a)pyrene co-treated with benz(a)anthracene co-treated with the compound co-treated with chrysene] results in decreased expression of MYADM mRNA (PMID 27858113)
- [Benzo(a)pyrene co-treated with benz(a)anthracene co-treated with the compound co-treated with chrysene] results in increased expression of MYO1G mRNA (PMID 27858113)
- [Benzo(a)pyrene co-treated with benz(a)anthracene co-treated with the compound co-treated with chrysene] results in increased expression of NAT8 mRNA (PMID 27858113)
- [Benzo(a)pyrene co-treated with benz(a)anthracene co-treated with the compound co-treated with chrysene] results in increased expression of NCAPH mRNA (PMID 27858113)
- [Benzo(a)pyrene co-treated with benz(a)anthracene co-treated with the compound co-treated with chrysene] results in decreased expression of NCBP2 mRNA (PMID 27858113)
- [Benzo(a)pyrene co-treated with benz(a)anthracene co-treated with the compound co-treated with chrysene] results in decreased expression of NCBP3 mRNA (PMID 27858113)
- [Benzo(a)pyrene co-treated with benz(a)anthracene co-treated with the compound co-treated with chrysene] results in decreased expression of ND4L mRNA (PMID 27858113)
- [Benzo(a)pyrene co-treated with benz(a)anthracene co-treated with the compound co-treated with chrysene] results in decreased expression of ND6 mRNA (PMID 27858113)
- [Benzo(a)pyrene co-treated with benz(a)anthracene co-treated with the compound co-treated with chrysene] results in increased expression of NEU2 mRNA (PMID 27858113)
- [Benzo(a)pyrene co-treated with benz(a)anthracene co-treated with the compound co-treated with chrysene] results in decreased expression of NFATC1 mRNA (PMID 27858113)
- [Benzo(a)pyrene co-treated with benz(a)anthracene co-treated with the compound co-treated with chrysene] results in increased expression of NFE2 mRNA (PMID 27858113)
- [Benzo(a)pyrene co-treated with benz(a)anthracene co-treated with the compound co-treated with chrysene] results in decreased expression of NFIL3 mRNA (PMID 27858113)
- [Benzo(a)pyrene co-treated with benz(a)anthracene co-treated with the compound co-treated with chrysene] results in increased expression of NHLRC2 mRNA (PMID 27858113)
- [Benzo(a)pyrene co-treated with benz(a)anthracene co-treated with the compound co-treated with chrysene] results in decreased expression of NKTR mRNA (PMID 27858113)
- [Benzo(a)pyrene co-treated with benz(a)anthracene co-treated with the compound co-treated with chrysene] results in decreased expression of NOTCH1 mRNA (PMID 27858113)
- [Benzo(a)pyrene co-treated with benz(a)anthracene co-treated with the compound co-treated with chrysene] results in decreased expression of NPHP1 mRNA (PMID 27858113)
- [Benzo(a)pyrene co-treated with benz(a)anthracene co-treated with the compound co-treated with chrysene] results in increased expression of NPR3 mRNA (PMID 27858113)
- [Benzo(a)pyrene co-treated with benz(a)anthracene co-treated with the compound co-treated with chrysene] results in increased expression of NPY1R mRNA (PMID 27858113)
- [Benzo(a)pyrene co-treated with benz(a)anthracene co-treated with the compound co-treated with chrysene] results in increased expression of NR1D1 mRNA (PMID 27858113)
- [Benzo(a)pyrene co-treated with benz(a)anthracene co-treated with the compound co-treated with chrysene] results in increased expression of NR1D2 mRNA (PMID 27858113)
- [Benzo(a)pyrene co-treated with benz(a)anthracene co-treated with the compound co-treated with chrysene] results in decreased expression of NRCAM mRNA (PMID 27858113)
- [Benzo(a)pyrene co-treated with benz(a)anthracene co-treated with the compound co-treated with chrysene] results in decreased expression of NSD1 mRNA (PMID 27858113)
- [Benzo(a)pyrene co-treated with benz(a)anthracene co-treated with the compound co-treated with chrysene] results in increased expression of NT5DC2 mRNA (PMID 27858113)
- [Benzo(a)pyrene co-treated with benz(a)anthracene co-treated with the compound co-treated with chrysene] results in decreased expression of NTN1 mRNA (PMID 27858113)
- [Benzo(a)pyrene co-treated with benz(a)anthracene co-treated with the compound co-treated with chrysene] results in decreased expression of NUFIP2 mRNA (PMID 27858113)
- [Benzo(a)pyrene co-treated with benz(a)anthracene co-treated with the compound co-treated with chrysene] results in decreased expression of NXPH3 mRNA (PMID 27858113)
- [Benzo(a)pyrene co-treated with benz(a)anthracene co-treated with the compound co-treated with chrysene] results in decreased expression of OGA mRNA (PMID 27858113)
- [Benzo(a)pyrene co-treated with benz(a)anthracene co-treated with the compound co-treated with chrysene] results in decreased expression of OR13L2 mRNA (PMID 27858113)
- [Benzo(a)pyrene co-treated with benz(a)anthracene co-treated with the compound co-treated with chrysene] results in decreased expression of OR55B4 mRNA (PMID 27858113)
- [Benzo(a)pyrene co-treated with benz(a)anthracene co-treated with the compound co-treated with chrysene] results in increased expression of ORM3 mRNA (PMID 27858113)
- [Benzo(a)pyrene co-treated with benz(a)anthracene co-treated with the compound co-treated with chrysene] results in increased expression of P2RX7 mRNA (PMID 27858113)
- [Benzo(a)pyrene co-treated with benz(a)anthracene co-treated with the compound co-treated with chrysene] results in decreased expression of PA2G4 mRNA (PMID 27858113)
- [Benzo(a)pyrene co-treated with benz(a)anthracene co-treated with the compound co-treated with chrysene] results in decreased expression of PABPN1L mRNA (PMID 27858113)
- [Benzo(a)pyrene co-treated with benz(a)anthracene co-treated with the compound co-treated with chrysene] results in increased expression of PALMD mRNA (PMID 27858113)
- [Benzo(a)pyrene co-treated with benz(a)anthracene co-treated with the compound co-treated with chrysene] results in decreased expression of PAPOLA mRNA (PMID 27858113)
- [Benzo(a)pyrene co-treated with benz(a)anthracene co-treated with the compound co-treated with chrysene] results in decreased expression of PARM1 mRNA (PMID 27858113)
- [Benzo(a)pyrene co-treated with benz(a)anthracene co-treated with the compound co-treated with chrysene] results in increased expression of PBK mRNA (PMID 27858113)
- [Benzo(a)pyrene co-treated with benz(a)anthracene co-treated with the compound co-treated with chrysene] results in decreased expression of PBX1 mRNA (PMID 27858113)
- [Benzo(a)pyrene co-treated with benz(a)anthracene co-treated with the compound co-treated with chrysene] results in increased expression of PCDH17 mRNA (PMID 27858113)
- [Benzo(a)pyrene co-treated with benz(a)anthracene co-treated with the compound co-treated with chrysene] results in decreased expression of PCDHAC2 mRNA (PMID 27858113)
- [Benzo(a)pyrene co-treated with benz(a)anthracene co-treated with the compound co-treated with chrysene] results in decreased expression of PCDHGA9 mRNA (PMID 27858113)
- [Benzo(a)pyrene co-treated with benz(a)anthracene co-treated with the compound co-treated with chrysene] results in increased expression of PDE4A mRNA (PMID 27858113)
- [Benzo(a)pyrene co-treated with benz(a)anthracene co-treated with the compound co-treated with chrysene] results in decreased expression of PEBP1 mRNA (PMID 27858113)
- [Benzo(a)pyrene co-treated with benz(a)anthracene co-treated with the compound co-treated with chrysene] results in increased expression of PECAM1 mRNA (PMID 27858113)
- [Benzo(a)pyrene co-treated with benz(a)anthracene co-treated with the compound co-treated with chrysene] results in increased expression of PER1 mRNA (PMID 27858113)
- [Benzo(a)pyrene co-treated with benz(a)anthracene co-treated with the compound co-treated with chrysene] results in increased expression of PER2 mRNA (PMID 27858113)
- [Benzo(a)pyrene co-treated with benz(a)anthracene co-treated with the compound co-treated with chrysene] results in increased expression of PER3 mRNA (PMID 27858113)
- [Benzo(a)pyrene co-treated with benz(a)anthracene co-treated with the compound co-treated with chrysene] results in increased expression of PFKFB3 mRNA (PMID 27858113)
- [Benzo(a)pyrene co-treated with benz(a)anthracene co-treated with the compound co-treated with chrysene] results in decreased expression of PGAP2 mRNA (PMID 27858113)
- [Benzo(a)pyrene co-treated with benz(a)anthracene co-treated with the compound co-treated with chrysene] results in increased expression of PHF19 mRNA (PMID 27858113)
- [Benzo(a)pyrene co-treated with benz(a)anthracene co-treated with the compound co-treated with chrysene] results in decreased expression of PHF21A mRNA (PMID 27858113)
- [Benzo(a)pyrene co-treated with benz(a)anthracene co-treated with the compound co-treated with chrysene] results in increased expression of PHLDA3 mRNA (PMID 27858113)
- [Benzo(a)pyrene co-treated with benz(a)anthracene co-treated with the compound co-treated with chrysene] results in increased expression of PHLPP1 mRNA (PMID 27858113)
- [Benzo(a)pyrene co-treated with benz(a)anthracene co-treated with the compound co-treated with chrysene] results in decreased expression of PIGR mRNA (PMID 27858113)
- [Benzo(a)pyrene co-treated with benz(a)anthracene co-treated with the compound co-treated with chrysene] results in decreased expression of PIM1 mRNA (PMID 27858113)
- [Benzo(a)pyrene co-treated with benz(a)anthracene co-treated with the compound co-treated with chrysene] results in increased expression of PIMREG mRNA (PMID 27858113)
- [Benzo(a)pyrene co-treated with benz(a)anthracene co-treated with the compound co-treated with chrysene] results in decreased expression of PINX1 mRNA (PMID 27858113)
- [Benzo(a)pyrene co-treated with benz(a)anthracene co-treated with the compound co-treated with chrysene] results in increased expression of PIP4P1 mRNA (PMID 27858113)
- [Benzo(a)pyrene co-treated with benz(a)anthracene co-treated with the compound co-treated with chrysene] results in increased expression of PKIG mRNA (PMID 27858113)
- [Benzo(a)pyrene co-treated with benz(a)anthracene co-treated with the compound co-treated with chrysene] results in increased expression of PKN3 mRNA (PMID 27858113)
- [Benzo(a)pyrene co-treated with benz(a)anthracene co-treated with the compound co-treated with chrysene] results in increased expression of PLAC8 mRNA (PMID 27858113)
- [Benzo(a)pyrene co-treated with benz(a)anthracene co-treated with the compound co-treated with chrysene] results in decreased expression of PLAT mRNA (PMID 27858113)
- [Benzo(a)pyrene co-treated with benz(a)anthracene co-treated with the compound co-treated with chrysene] results in increased expression of PLCB1 mRNA (PMID 27858113)
- [Benzo(a)pyrene co-treated with benz(a)anthracene co-treated with the compound co-treated with chrysene] results in increased expression of PLCD4 mRNA (PMID 27858113)
- [Benzo(a)pyrene co-treated with benz(a)anthracene co-treated with the compound co-treated with chrysene] results in increased expression of PLK2 mRNA (PMID 27858113)
- [Benzo(a)pyrene co-treated with benz(a)anthracene co-treated with the compound co-treated with chrysene] results in increased expression of PLK5 mRNA (PMID 27858113)
- [Benzo(a)pyrene co-treated with benz(a)anthracene co-treated with the compound co-treated with chrysene] results in increased expression of PLSCR2 mRNA (PMID 27858113)
- [Benzo(a)pyrene co-treated with benz(a)anthracene co-treated with the compound co-treated with chrysene] results in increased expression of PMAIP1 mRNA (PMID 27858113)
- [Benzo(a)pyrene co-treated with benz(a)anthracene co-treated with the compound co-treated with chrysene] results in decreased expression of PMP22 mRNA (PMID 27858113)
- [Benzo(a)pyrene co-treated with benz(a)anthracene co-treated with the compound co-treated with chrysene] results in decreased expression of PNMA2 mRNA (PMID 27858113)
- [Benzo(a)pyrene co-treated with benz(a)anthracene co-treated with the compound co-treated with chrysene] results in increased expression of POLK mRNA (PMID 27858113)
- [Benzo(a)pyrene co-treated with benz(a)anthracene co-treated with the compound co-treated with chrysene] results in decreased expression of PON2 mRNA (PMID 27858113)
- [Benzo(a)pyrene co-treated with benz(a)anthracene co-treated with the compound co-treated with chrysene] results in increased expression of POU2AF1 mRNA (PMID 27858113)
- [Benzo(a)pyrene co-treated with benz(a)anthracene co-treated with the compound co-treated with chrysene] results in increased expression of PPAP2A mRNA (PMID 27858113)
- [Benzo(a)pyrene co-treated with benz(a)anthracene co-treated with the compound co-treated with chrysene] results in decreased expression of PPIG mRNA (PMID 27858113)
- [Benzo(a)pyrene co-treated with benz(a)anthracene co-treated with the compound co-treated with chrysene] results in increased expression of PRKAG3 mRNA (PMID 27858113)
- [Benzo(a)pyrene co-treated with benz(a)anthracene co-treated with the compound co-treated with chrysene] results in decreased expression of PRKCE mRNA (PMID 27858113)
- [Benzo(a)pyrene co-treated with benz(a)anthracene co-treated with the compound co-treated with chrysene] results in decreased expression of PROSER2 mRNA (PMID 27858113)
- [Benzo(a)pyrene co-treated with benz(a)anthracene co-treated with the compound co-treated with chrysene] results in decreased expression of PRPF38B mRNA (PMID 27858113)
- [Benzo(a)pyrene co-treated with benz(a)anthracene co-treated with the compound co-treated with chrysene] results in decreased expression of PRPF4B mRNA (PMID 27858113)
- [Benzo(a)pyrene co-treated with benz(a)anthracene co-treated with the compound co-treated with chrysene] results in increased expression of PRR7 mRNA (PMID 27858113)
- [Benzo(a)pyrene co-treated with benz(a)anthracene co-treated with the compound co-treated with chrysene] results in increased expression of PRRG3 mRNA (PMID 27858113)
- [Benzo(a)pyrene co-treated with benz(a)anthracene co-treated with the compound co-treated with chrysene] results in increased expression of PRSS12 mRNA (PMID 27858113)
- [Benzo(a)pyrene co-treated with benz(a)anthracene co-treated with the compound co-treated with chrysene] results in increased expression of PRSS23 mRNA (PMID 27858113)
- [Benzo(a)pyrene co-treated with benz(a)anthracene co-treated with the compound co-treated with chrysene] results in increased expression of PSRC1 mRNA (PMID 27858113)
- [Benzo(a)pyrene co-treated with benz(a)anthracene co-treated with the compound co-treated with chrysene] results in decreased expression of PTBP1 mRNA (PMID 27858113)
- [Benzo(a)pyrene co-treated with benz(a)anthracene co-treated with the compound co-treated with chrysene] results in decreased expression of PTMA mRNA (PMID 27858113)
- [Benzo(a)pyrene co-treated with benz(a)anthracene co-treated with the compound co-treated with chrysene] results in decreased expression of PTPRB mRNA (PMID 27858113)
- [Benzo(a)pyrene co-treated with benz(a)anthracene co-treated with the compound co-treated with chrysene] results in increased expression of PTPRG mRNA (PMID 27858113)
- [Benzo(a)pyrene co-treated with benz(a)anthracene co-treated with the compound co-treated with chrysene] results in decreased expression of PVRL1 mRNA (PMID 27858113)
- [Benzo(a)pyrene co-treated with benz(a)anthracene co-treated with the compound co-treated with chrysene] results in increased expression of PWWP4B mRNA (PMID 27858113)
- [Benzo(a)pyrene co-treated with benz(a)anthracene co-treated with the compound co-treated with chrysene] results in decreased expression of RAB11FIP1 mRNA (PMID 27858113)
- [Benzo(a)pyrene co-treated with benz(a)anthracene co-treated with the compound co-treated with chrysene] results in increased expression of RAD51 mRNA (PMID 27858113)
- [Benzo(a)pyrene co-treated with benz(a)anthracene co-treated with the compound co-treated with chrysene] results in increased expression of RAI2 mRNA (PMID 27858113)
- [Benzo(a)pyrene co-treated with benz(a)anthracene co-treated with the compound co-treated with chrysene] results in increased expression of RAMP3 mRNA (PMID 27858113)
- [Benzo(a)pyrene co-treated with benz(a)anthracene co-treated with the compound co-treated with chrysene] results in increased expression of RASD2 mRNA (PMID 27858113)
- [Benzo(a)pyrene co-treated with benz(a)anthracene co-treated with the compound co-treated with chrysene] results in increased expression of RASGEF1C mRNA (PMID 27858113)
- [Benzo(a)pyrene co-treated with benz(a)anthracene co-treated with the compound co-treated with chrysene] results in increased expression of RASGRP3 mRNA (PMID 27858113)
- [Benzo(a)pyrene co-treated with benz(a)anthracene co-treated with the compound co-treated with chrysene] results in decreased expression of RASL11A mRNA (PMID 27858113)
- [Benzo(a)pyrene co-treated with benz(a)anthracene co-treated with the compound co-treated with chrysene] results in increased expression of RBP1 mRNA (PMID 27858113)
- [Benzo(a)pyrene co-treated with benz(a)anthracene co-treated with the compound co-treated with chrysene] results in increased expression of REEP1 mRNA (PMID 27858113)
- [Benzo(a)pyrene co-treated with benz(a)anthracene co-treated with the compound co-treated with chrysene] results in increased expression of REEP2 mRNA (PMID 27858113)
- [Benzo(a)pyrene co-treated with benz(a)anthracene co-treated with the compound co-treated with chrysene] results in increased expression of REV1 mRNA (PMID 27858113)
- [Benzo(a)pyrene co-treated with benz(a)anthracene co-treated with the compound co-treated with chrysene] results in increased expression of RGS12 mRNA (PMID 27858113)
- [Benzo(a)pyrene co-treated with benz(a)anthracene co-treated with the compound co-treated with chrysene] results in decreased expression of RGS7BP mRNA (PMID 27858113)
- [Benzo(a)pyrene co-treated with benz(a)anthracene co-treated with the compound co-treated with chrysene] results in increased expression of RHOB mRNA (PMID 27858113)
- [Benzo(a)pyrene co-treated with benz(a)anthracene co-treated with the compound co-treated with chrysene] results in decreased expression of RHOX8 mRNA (PMID 27858113)
- [Benzo(a)pyrene co-treated with benz(a)anthracene co-treated with the compound co-treated with chrysene] results in increased expression of RIPPLY3 mRNA (PMID 27858113)
- [Benzo(a)pyrene co-treated with benz(a)anthracene co-treated with the compound co-treated with chrysene] results in decreased expression of RMRP mRNA (PMID 27858113)
- [Benzo(a)pyrene co-treated with benz(a)anthracene co-treated with the compound co-treated with chrysene] results in decreased expression of RN4.5S mRNA (PMID 27858113)

Compound: benzo(b)fluoranthene (MeSH C006703)
